Ortholog: chemokine-like factor
KEGG ortholog K28038
Symbol: CKLF

[Genes in model organisms]
- Homo sapiens (human): CKLF
- Mus musculus (house mouse): Cklf
- Rattus norvegicus (rat): Cklf
